Reaction: hotrienol (MNXM56668) + NADP(+) (MNXM5) = decanal (MNXM7260) + NADPH (MNXM738702)
Not balanced or not checked.
Compounds:
- hotrienol (MNXM56668; chebi:177384), C10H16O, charge 0, SMILES C=CC(C)(O)C/C=C/C(=C)C
- NADP(+) (MNXM5; chebi:58349), C21H25N7O17P3, charge -3, SMILES NC(=O)C1=CC=C[N+]([C@@H]2O[C@H](COP(=O)([O-])OP(=O)([O-])OC[C@H]3O[C@@H](N4C=NC5=C4N=CN=C5N)[C@H](OP(=O)([O-])[O-])[C@@H]3O)[C@@H](O)[C@H]2O)=C1
- decanal (MNXM7260; chebi:31457), C10H20O, charge 0, SMILES CCCCCCCCCC=O
- NADPH (MNXM738702; chebi:57783), C21H26N7O17P3, charge -4, SMILES NC(=O)C1=CN([C@@H]2O[C@H](COP(=O)([O-])OP(=O)([O-])OC[C@H]3O[C@@H](N4C=NC5=C4N=CN=C5N)[C@H](OP(=O)([O-])[O-])[C@@H]3O)[C@@H](O)[C@H]2O)C=CC1

The same reaction in each source database:
- ModelSEED: NADP + 5 H+ + hotrienol = NADPH + Decanal

Names: alcohol dehydrogenase [NAD(P)+]; ALCOHOL-DEHYDROGENASE-NADP+-RXN.c.metaexp.CPD-7983_CPD-8490_NADP_NADPH; alcohol dehydrogenase [NAD(P)]; alcohol:NAD(P)+ oxidoreductase; aldehyde reductase (NADPH/NADH); retinal reductase; alcohol dehydrogenase [NAD(P)(+)]
EC numbers: 1.1.1.71 (alcohol dehydrogenase [NAD(P)(+)])
Source identifiers: ModelSEED rxn36176
MetaNetX MNXR181502
